Caption: Pathways of cysteine metabolism; cysteine is derived from extracellular cystine via the xc− cystine glutamate exchanger and from methionine, via the transsulphuration pathway. Cysteine is the precursor for GSH, hydrogen sulphide (H2S) and taurine.CβS, cystathionine-β-synthase; CDO, cysteine dioxygenase; CγL, cystathionine-γ-lyase; CSA, cysteine sulphinic acid; GCS, γ-glutamylcysteine synthase; GS, glutathione synthase; GSH, glutathione; SAH, S-adenosylhomocysteine; SAM, S-adenosylmethionine; THF, tetrahydrofolate.
Paper: Thiol redox homeostasis in neurodegenerative disease. Gethin J. McBean, et al. Redox Biol. 2015 Aug;5:186-194. PMC4434181, F2
Pathway figure: Pathways of cysteine metabolism; cysteine is derived from extracellular cystine via the xc− cystine glutamate exchanger and from methionine, via the transsulphuration pathway
